Curated chemical-gene interactions, Comparative Toxicogenomics Database
Organism: Mus musculus

The compound results in increased expression of mRNA:
- Cttn, Limk1 (PMID 27241350)

The compound results in decreased expression of mRNA:
- Gpx1 (PMID 27241350)

Interactions in context:
- the compound affects the localization of and results in decreased phosphorylation of CFL1 protein (PMID 27241350)
- Probucol inhibits the reaction [the compound affects the localization of and results in decreased phosphorylation of CFL1 protein] (PMID 27241350)
- Probucol inhibits the reaction [the compound results in increased expression of CTTN mRNA] (PMID 27241350)
- Probucol promotes the reaction [the compound results in decreased expression of GPX1 mRNA] (PMID 27241350)
- Probucol inhibits the reaction [the compound results in increased expression of LIMK1 mRNA] (PMID 27241350)

Effects on cell and tissue processes:
- the compound results in increased cell death, in Cerebellum, Neurons, Cells, Cultured (PMID 27241350)
- the compound results in increased cell death, in Cerebral Cortex, Neurons, Cells, Cultured (PMID 27241350)
- Probucol inhibits the reaction [the compound results in increased cell death], in Cerebellum, Neurons, Cells, Cultured (PMID 27241350)
- Probucol inhibits the reaction [the compound results in increased cell death], in Cerebral Cortex, Neurons, Cells, Cultured (PMID 27241350)
- the compound results in increased lipid catabolic process, in Cerebral Cortex, Neurons, Cells, Cultured (PMID 27241350)
- the compound results in increased protein oxidation, in Cerebellum, Neurons, Cells, Cultured (PMID 27241350)
- the compound results in increased protein oxidation, in Cerebral Cortex, Neurons, Cells, Cultured (PMID 27241350)
- Probucol inhibits the reaction [the compound results in increased protein oxidation], in Cerebellum, Neurons, Cells, Cultured (PMID 27241350)
- Probucol inhibits the reaction [the compound results in increased protein oxidation], in Cerebral Cortex, Neurons, Cells, Cultured (PMID 27241350)

Compound: methylmercury II (MeSH C030957)
